Iron-sulfur cluster biosynthesis in Yarrowia lipolytica (strain CLIB 122 / E 150) (Yeast) (Candida lipolytica)

Class: Cofactor biosynthesis

Member: Iron sulfur cluster assembly protein 1, mitochondrial, gene ISU1 (YALI0B04928g), UniProt Q6CFQ0
  Cofactors: [2Fe-2S] cluster
  Location: Mitochondrion matrix
  Function: Scaffold protein for the de novo synthesis of iron-sulfur (Fe-S) clusters within mitochondria, which is required for maturation of both mitochondrial and cytoplasmic [2Fe-2S] and [4Fe-4S] proteins. First, a [2Fe-2S] cluster is transiently assembled on the scaffold protein ISU1. In a second step, the cluster is released from ISU1, transferred to a glutaredoxin, followed by the formation of mitochondrial [2Fe-2S] proteins, the synthesis of [4Fe-4S] clusters and their target-specific insertion into the recipient apoproteins. Cluster assembly on ISU1 depends on the function of the cysteine desulfurase complex NFS1-ISD11, which serves as the sulfur donor for cluster synthesis, the iron-binding protein frataxin as the putative iron donor, and the electron transfer chain comprised of ferredoxin reductase and ferredoxin, which receive their electrons from NADH.
  Evidence for the pathway: by similarity
